Type: protein
Organism: Homo sapiens

Targets:
- [this protein] up-regulates CBL by binding. PMID 11498022, PMID 10854852
- [this protein] down-regulates INSR by binding. PMID 11498022

Regulator: SH2B2
Identifier: O14492
Protein name: SH2B adapter protein 2